Caption: Schematic diagram illustrating the mechanism by which acupuncture enhances gastrointestinal motility via the gut-brain axis. This figure depicts the multi-pathway mechanism of acupuncture: ① Acupuncture stimulation suppresses the overactivity of the hypothalamic-pituitary-adrenal axis, reducing glucocorticoid levels, thereby disinhibiting gastrointestinal motility; ② Simultaneously, the acupuncture signal is transmitted to the central nervous system via afferent nerves for integration, which enhances vagus nerve activity and promotes the release of acetylcholine (ACh); ③ ACh acts directly on enteroendocrine cells to upregulate the levels of motilin and gastrin, directly promoting gastrointestinal motility; ④ Furthermore, ACh inhibits macrophage function, reducing pro-inflammatory cytokine levels; ⑤ The decrease in pro-inflammatory cytokines attenuates their suppressive effect on inhibitors of gastrointestinal motility, such as vasoactive intestinal peptide and nitric oxide, thereby indirectly promoting motility; ⑥ This anti-inflammatory environment further helps to increase the abundance of beneficial gut bacteria; ⑦ Short-chain fatty acids produced by beneficial bacterial metabolism enhance the function of regulatory T cells, which in turn feedback to inhibit macrophages, forming a positive feedback loop that consolidates the anti-inflammatory effect; and ⑧ Finally, the enhanced gastrointestinal motility also helps to improve the intestinal environment, promoting the colonization and growth of beneficial bacteria, thereby completing a virtuous cycle. Solid arrow indicates activation or promotion; T-bar arrow indicates inhibition. Created with Figdraw (Supplementary material). HPA: Hypothalamic-pituitary-adrenal; Ach: Acetylcholine; EECs: Enteroendocrine cells; Treg: Regulatory T cell; SCFAs: Short-chain fatty acids; MTL: Motilin; GAS: Gastrin; VIP: Vasoactive intestinal peptide; NO: Nitric oxide
Paper: Acupuncture regulating the gut-brain axis for postoperative ileus: Neuroimmune mechanisms and clinical translation prospects. De-Hui Li, et al. World J Gastrointest Surg. 2026 Feb 27;18(2). PMC12968658, F1
Pathway figure: Schematic diagram illustrating the mechanism by which acupuncture enhances gastrointestinal motility via the gut-brain axis
